Pathway figure: PGE2-related signaling pathway mediates the immune response of macrophages and the osteogenesis of mBMSCs cultured on sample surfaces in single-culture and co-culture conditions
Paper: Synergistic effects of immunoregulation and osteoinduction of ds-block elements on titanium surface. Lan Chen, et al. Bioact Mater. 2021 Jan;6(1):191-207. PMC7452063, F7

Caption: The PGE2-related signaling pathway mediates the immune response of macrophages and the osteogenesis of mBMSCs cultured on sample surfaces in single-culture and co-culture conditions.
